Tufm (MGI:MGI:1923686)
GO-CAM causal activity model. Organism: Mus musculus.

Other statements:
- Tufm (located in mitochondrial inner membrane) [high throughput direct assay: PMID 12865426]
- Tufm (located in mitochondrion (part of brain)) [high throughput direct assay: PMID 14651853]
- Tufm (located in mitochondrion (part of heart)) [high throughput direct assay: PMID 14651853]
- Tufm (located in mitochondrion (part of liver)) [high throughput direct assay: PMID 14651853]
- Tufm (located in mitochondrion (part of metanephros)) [high throughput direct assay: PMID 14651853]
- Tufm (located in mitochondrion) [high throughput direct assay: PMID 18614015]